DUS3L: innate immunity interactions
Curated in InnateDB. Organism: Homo sapiens.

APP interacts with DUS3L (physical association). protein array, PMID 21832049